Reaction: cis-Homo(4)-aconitate (MNXM164679) + H2O (WATER) = Homo(4)-citrate (MNXM167934)
Not balanced or not checked.
Compounds:
- cis-Homo(4)-aconitate (MNXM164679; sabiorkM:27090)
- H2O (WATER; mnx:WATER), H2O, charge 0, SMILES [H]O[H]
- Homo(4)-citrate (MNXM167934; sabiorkM:27091)

The same reaction in each source database:
- SABIO-RK: H2O + cis-Homo(4)-aconitate = Homo(4)-citrate

Names: homoaconitate hydratase
EC numbers: 4.2.1.36 (homoaconitate hydratase)
Source identifiers: SABIO-RK 11850
MetaNetX MNXR130851
